galbanic acid
Homo sapiens, Comparative Toxicogenomics Database, MeSH C048972

Galbanic acid results in increased expression of mRNA:
- BAX, CASP3, CAT, GPX1, SOD1 (PMID 31576639)

Galbanic acid results in decreased expression of mRNA:
- BCL2 (PMID 31576639)

Effects on cell and tissue processes:
- galbanic acid results in increased apoptotic process, in Breast, Cell Line, Tumor (PMID 31576639)
- galbanic acid results in decreased cellular metabolic process, in Breast, Cell Line, Tumor (PMID 31576639)
- galbanic acid results in decreased cellular metabolic process, in MCF-7 Cells (PMID 31576639)
- galbanic acid results in decreased detection of oxidative stress, in Breast, Cell Line, Tumor (PMID 31576639)
